# MTA1
Type: protein
Organism: Homo sapiens
Identifier: Q13330
Protein name: Metastasis-associated protein MTA1

Curated causal relations that act on it:
PITX3 (Pituitary homeobox 3) up-regulates the activity of MTA1 by binding; target in MTA1/DJ1 complex.
  Evidence (PMID 21368136; Homo sapiens, HeLa cell; 1): we found that the MTA1/DJ1 complex is required for optimum stimulation of the TH expression by paired like homeodomain transcription factor (Pitx3) homeodomain transcription factor and that the MTA1/DJ1 complex is recruited to the TH gene chromatin via the direct interaction of MTA1 with Pitx3.

CSNK1G2 (Casein kinase I isoform gamma-2) up-regulates the activity of MTA1 by phosphorylation.
  Evidence (PMID 15077195; Homo sapiens): CKI-gamma2 could further potentiate the ER corepressive function of metastasis-associated protein-1 short form. These findings identified metastasis-associated protein-1 short form as a target of CKI-gamma2, and provided new evidence to suggest that CKI-gamma2 phosphorylates and modulates the functions of metastasis-associated protein-1 short form, and that these extranuclear effects of estrogen might have important implications in regulating the functions of metastasis-associated protein-1 short form in human mammary epithelial and cancer cells.

CLOCK/BMAL1 (complex: ARNTL, CLOCK) increases the expression of MTA1 by transcriptional regulation.
  Evidence (PMID 24089055; Mus musculus): Here we provide genetic and biochemical evidence that metastasis-associated protein 1 (MTA1), a widely upregulated gene product in human cancers, is an integral component of the circadian molecular machinery.   The CLOCK-BMAL1 heterodimer activates MTA1 transcription through a conserved E-box element at its promoter. MTA1, in turn, interacts with and recruits CLOCK-BMAL1 at its own and CRY1 promoters and promotes their transcription.

COP1 (E3 ubiquitin-protein ligase COP1) destabilizes MTA1 by polyubiquitination.
  Evidence (PMID 19805145; Homo sapiens, U2-OS cell): Here we report that MTA1 is an ubiquitinated protein and targeted by the RING-finger E3 ubiquitin-protein ligase constitutive photomorphogenesis protein 1 (COP1) for degradation via the ubiquitin-proteasome pathway.